7-(3-(cyclohexylmethyl)ureido)-3-(1-methyl-1H-pyrrolo(2,3-b)pyridin-3-yl)quinoxalin-2(1H)-one
organism not stated, Comparative Toxicogenomics Database, MeSH C518849

Interactions in context:
- 7-(3-(cyclohexylmethyl)ureido)-3-(1-methyl-1H-pyrrolo(2,3-b)pyridin-3-yl)quinoxalin-2(1H)-one inhibits the reaction [PDGFB protein results in increased activity of PDGFRB protein] (PMID 17268099)
